MNXR202874: reaction in the MetaNetX namespace

Reaction: NADH (MNXM10) + 3-oxododecanoyl-CoA (MNXM1364016) + H(+) (MNXM1) = (3R)-3-hydroxydodecanoyl-CoA (MNXM4926) + NAD(+) (MNXM8)
Mass and charge balanced.

The same reaction in each source database:
- Rhea 78671: (3R)-3-hydroxydodecanoyl-CoA + NAD(+) = 3-oxododecanoyl-CoA + NADH + H(+)
